(R)-mevalonate biosynthesis in Saccharolobus islandicus (strain M.14.25 / Kamchatka #1) (Sulfolobus islandicus)

Class: Metabolic intermediate biosynthesis

Sub-pathway: (R)-mevalonate from acetyl-CoA
Step 2 of 3: Hydroxymethylglutaryl-CoA synthase, gene M1425_1587, UniProt C3MWN6, EC 2.3.3.10
  acetoacetyl-CoA + acetyl-CoA + H2O => (3S)-3-hydroxy-3-methylglutaryl-CoA + CoA + H(+) [RHEA:10188]
  Evidence for the pathway: by sequence model
